ethylene
Rattus norvegicus, Comparative Toxicogenomics Database, MeSH C036216

Ethylene results in increased expression of protein:
- Apex1, Polb (PMID 16051529)

Ethylene results in increased expression of:
- Il13, Il5 (PMID 26367701)

Ethylene results in decreased activity of protein:
- Cyp2e1 (PMID 15141094)
